Caption: Proposed Principal Biosynthetic Pathway for the Formation of Monolignols in Angiosperms.C4H, cinnamate 4-hydroxylase; C3H, 4-coumarate 3-hydroxylase; 4CL, 4-coumarate:CoA ligase; CCoAOMT, caffeoyl-CoA O-methyltransferase; CCR, cinnamoyl-CoA reductase. Inconclusive pathways are shown in gray.
Paper: The Last Step of Syringyl Monolignol Biosynthesis in Angiosperms Is Regulated by a Novel Gene Encoding Sinapyl Alcohol Dehydrogenase. Laigeng Li, et al. Plant Cell. 2001 Jul;13(7):1567-1586. PMC139549, F9
Pathway figure: Proposed Principal Biosynthetic Pathway for the Formation of Monolignols in Angiosperms.C4H, cinnamate 4-hydroxylase; C3H, 4-coumarate 3-hydroxylase; 4CL, 4-coumarate:CoA ligase; CCoAOMT, caffeoyl-CoA O-methyltransferase; CCR, cinnamoyl-CoA reductase
